muropeptide degradation

Organisms with evidence: Escherichia coli str. K-12 substr. MG1655, Pseudomonas aeruginosa PAO1
Source: MetaCyc

Steps:
1. L-alanyl-γ-D-glutamyl-meso-2,6-diaminopimeloyl-D-alanine + H2O => L-alanyl-γ-D-glutamyl-meso-diaminopimelate + D-alanine (EC 3.4.17.13; RXN0-5227)
   enzyme: peptidoglycan LD-carboxypeptidase [Escherichia coli], encoded by mepS (b2175); located in outer membrane (sensu Gram-negative Bacteria)
   enzyme: muramoyltetrapeptide carboxypeptidase [Pseudomonas aeruginosa], encoded by idcA (PA5198)
   enzyme: L,D-carboxypeptidase [Escherichia coli], encoded by ldcA (b1192); located in cytosol
2. L-alanyl-γ-D-glutamyl-meso-diaminopimelate + H2O => L-alanyl-D-glutamate + meso-diaminopimelate (RXN0-961)
   enzyme: murein tripeptide amidase [Escherichia coli], encoded by mpaA (b1326); inhibited by EDTA; located in cytosol
3. L-alanyl-D-glutamate <=> L-alanyl-L-glutamate (EC 5.1.1.20; RXN0-5228)
   enzyme: L-Ala-D/L-Glu epimerase [Escherichia coli], encoded by ycjG (b1325); located in cytosol
4. L-alanyl-L-glutamate + H2O => L-alanine + L-glutamate (EC 3.4.13.18; RXN0-6981)
   enzyme: alanylglutamate dipeptidase [Escherichia coli], encoded by pepD (b0237); located in cytosol

Genes (6): mepS, idcA, ldcA, mpaA, ycjG, pepD

Identifier: PWY0-1546
Pathway class: Polymeric Compound Degradation
Linked pathways: L-alanyl-γ-D-glutamyl-meso-2,6-diaminopimeloyl-D-alanine -> peptidoglycan recycling I
Expected taxonomic range: Bacteria
